Left side:
- docosanoate [behenate] (inside): CHEBI:23858; formula C22H43O2, charge -1; SMILES CCCCCCCCCCCCCCCCCCCCCC(=O)[O-]
- ATP [ATP(4−)]: CHEBI:30616; formula C10H12N5O13P3, charge -4; SMILES Nc1ncnc2c1ncn2[C@@H]1O[C@H](COP(=O)([O-])OP(=O)([O-])OP(=O)([O-])[O-])[C@@H](O)[C@H]1O
- H2O [water]: CHEBI:15377; formula H2O, charge 0; SMILES O
Right side:
- docosanoate [behenate] (outside): CHEBI:23858; formula C22H43O2, charge -1; SMILES CCCCCCCCCCCCCCCCCCCCCC(=O)[O-]
- ADP [ADP(3−)]: CHEBI:456216; formula C10H12N5O10P2, charge -3; SMILES Nc1ncnc2c1ncn2[C@@H]1O[C@H](COP(=O)([O-])OP(=O)([O-])[O-])[C@@H](O)[C@H]1O
- phosphate [hydrogenphosphate]: CHEBI:43474; formula HO4P, charge -2; SMILES O=P([O-])([O-])O
- H(+) [hydron]: CHEBI:15378; formula H, charge 1; SMILES [H+]
Reaction SMILES (left to right): CCCCCCCCCCCCCCCCCCCCCC(=O)[O-].NC1=NC=NC2=C1N=CN2[C@@H]1O[C@H](COP(=O)([O-])OP(=O)([O-])OP(=O)([O-])[O-])[C@@H](O)[C@H]1O.[H]O[H]>>CCCCCCCCCCCCCCCCCCCCCC(=O)[O-].NC1=NC=NC2=C1N=CN2[C@@H]1O[C@H](COP(=O)([O-])OP(=O)([O-])[O-])[C@@H](O)[C@H]1O.O=P([O-])([O-])O.[H+]
Status: approved, transport across a membrane, chemically balanced.

Enzymes curated in Swiss-Prot (6 proteins, 3 organisms):
- Homo sapiens (Human): ABCD3, ATP-binding cassette sub-family D member 3 (P28288; physiological direction left-to-right; curator inference; PMID:39223112); ABCD1, ATP-binding cassette sub-family D member 1 (P33897; physiological direction left-to-right; curator inference; PMID:23671276)
- Mus musculus (Mouse): Abcd1, ATP-binding cassette sub-family D member 1 (P48410; by similarity); Abcd3, ATP-binding cassette sub-family D member 3 (P55096; physiological direction left-to-right; by similarity)
- Rattus norvegicus (Rat): Abcd1, ATP-binding cassette sub-family D member 1 (D3ZHR2; physiological direction left-to-right; by similarity); Abcd3, ATP-binding cassette sub-family D member 3 (P16970; physiological direction left-to-right; by similarity)

Literature: PMID:21145416, PMID:33500543, PMID:23671276

These participants make up RHEA:67092: docosanoate(in) + ATP + H2O = docosanoate(out) + ADP + phosphate + H(+)
Specific form of: a long-chain fatty acid(in) + ATP + H2O = a long-chain fatty acid(out) + ADP + phosphate + H(+) (RHEA:67684)
